# transmembrane protein 255
KEGG ortholog K29007
Symbol: TMEM255, FAM70

[Genes in model organisms]
- Homo sapiens (human): TMEM255B, TMEM255A
- Rattus norvegicus (rat): Tmem255b, Tmem255a
